1,2-diisotetradecanoyl-sn-glycerol 3-phosphate (cpd15679) in ModelSEED biochemistry

formula C31H60O8P, charge -1, mass 591.0

Formed in:
- fa1coa + 1-isotetradecanoyl-sn-glycerol 3-phosphate <=> CoA + H+ + 1,2-diisotetradecanoyl-sn-glycerol 3-phosphate (rxn10216, EC 2.3.1.51)
- ATP + 1,2-Diisotetradecanoyl-sn-glycerol <=> ADP + 1,2-diisotetradecanoyl-sn-glycerol 3-phosphate (rxn10255, EC 2.7.1.107)
Consumed in:
- CTP + 1,2-diisotetradecanoyl-sn-glycerol 3-phosphate <=> PPi + CDP-1,2-diisotetradecanoylglycerol (rxn10222, EC 2.7.7.41)
- H2O + 1,2-diisotetradecanoyl-sn-glycerol 3-phosphate <=> Phosphate + H+ + 1,2-Diisotetradecanoyl-sn-glycerol (rxn10240, EC 3.1.3.4)